Pathway: peptidoglycan biosynthesis
Organism: Clostridium botulinum (strain Langeland / NCTC 10281 / Type F)

Class: Cell wall biogenesis

Member: D-alanine--D-alanine ligase, gene ddl (CLI_0538), UniProt A7GAL4, EC 6.3.2.4
  2 D-alanine + ATP = D-alanyl-D-alanine + ADP + phosphate + H(+) [RHEA:11224]
  Cofactors: Mg(2+), Mn(2+)
  Location: Cytoplasm
  Function: Cell wall formation.
  Evidence for the pathway: by sequence model
Member: UDP-N-acetylenolpyruvoylglucosamine reductase, gene murB (CLI_3562), UniProt A7GIX4, EC 1.3.1.98
  UDP-N-acetyl-alpha-D-muramate + NADP(+) = UDP-N-acetyl-3-O-(1-carboxyvinyl)-alpha-D-glucosamine + NADPH + H(+) [RHEA:12248]
  Cofactors: FAD
  Location: Cytoplasm
  Evidence for the pathway: by sequence model
Member: UDP-N-acetylmuramate--L-alanine ligase, gene murC (CLI_3768), UniProt A7GJE2, EC 6.3.2.8
  UDP-N-acetyl-alpha-D-muramate + L-alanine + ATP = UDP-N-acetyl-alpha-D-muramoyl-L-alanine + ADP + phosphate + H(+) [RHEA:23372]
  Location: Cytoplasm
  Function: Cell wall formation.
  Evidence for the pathway: by sequence model
Member: UDP-N-acetylmuramoylalanine--D-glutamate ligase, gene murD (CLI_3724), UniProt A7GJB0, EC 6.3.2.9
  UDP-N-acetyl-alpha-D-muramoyl-L-alanine + D-glutamate + ATP = UDP-N-acetyl-alpha-D-muramoyl-L-alanyl-D-glutamate + ADP + phosphate + H(+) [RHEA:16429]
  Location: Cytoplasm
  Evidence for the pathway: by sequence model
Member: UDP-N-acetylglucosamine--N-acetylmuramyl-(pentapeptide) pyrophosphoryl-undecaprenol N-acetylglucosamine transferase, gene murG (CLI_2811), UniProt A7GGX9, EC 2.4.1.227
  di-trans,octa-cis-undecaprenyl diphospho-N-acetyl-alpha-D-muramoyl-L-alanyl-D-glutamyl-meso-2,6-diaminopimeloyl-D-alanyl-D-alanine + UDP-N-acetyl-alpha-D-glucosamine = di-trans,octa-cis-undecaprenyl diphospho-[N-acetyl-alpha-D-glucosaminyl-(1->4)]-N-acetyl-alpha-D-muramoyl-L-alanyl-D-glutamyl-meso-2,6-diaminopimeloyl-D-alanyl-D-alanine + UDP + H(+) [RHEA:31227]
  Location: Cell membrane; Peripheral membrane protein; Cytoplasmic side
  Function: Cell wall formation. Catalyzes the transfer of a GlcNAc subunit on undecaprenyl-pyrophosphoryl-MurNAc-pentapeptide (lipid intermediate I) to form undecaprenyl-pyrophosphoryl-MurNAc-(pentapeptide)GlcNAc (lipid intermediate II).
  Evidence for the pathway: by sequence model
Member: Glutamate racemase, gene murI (CLI_3784), UniProt A7GJF6, EC 5.1.1.3
  L-glutamate = D-glutamate [RHEA:12813]
  Evidence for the pathway: by sequence model
Member: Penicillin-binding protein 1A, gene pbpA (CLI_3142), UniProt A7GHV1, EC 2.4.99.28, 3.4.16.4
  [GlcNAc-(1->4)-Mur2Ac(oyl-L-Ala-gamma-D-Glu-L-Lys-D-Ala-D-Ala)](n)-di-trans,octa-cis-undecaprenyl diphosphate + beta-D-GlcNAc-(1->4)-Mur2Ac(oyl-L-Ala-gamma-D-Glu-L-Lys-D-Ala-D-Ala)-di-trans,octa-cis-undecaprenyl diphosphate = [GlcNAc-(1->4)-Mur2Ac(oyl-L-Ala-gamma-D-Glu-L-Lys-D-Ala-D-Ala)](n+1)-di-trans,octa-cis-undecaprenyl diphosphate + di-trans,octa-cis-undecaprenyl diphosphate + H(+) [RHEA:23708]
  Preferential cleavage: (Ac)2-L-Lys-D-Ala-|-D-Ala. Also transpeptidation of peptidyl-alanyl moieties that are N-acyl substituents of D-alanine.
  Location: Cell membrane; Single-pass type II membrane protein
  Function: Cell wall formation. Synthesis of cross-linked peptidoglycan from the lipid intermediates. The enzyme has a penicillin-insensitive transglycosylase N-terminal domain (formation of linear glycan strands) and a penicillin-sensitive transpeptidase C-terminal domain (cross-linking of the peptide subunits).
